# SLC16A12
Organism: Homo sapiens
Protein name: Monocarboxylate transporter 12

Ligands in cell-cell communication lists:
Creatine: listed by MEBOCOST; metabolite transporter; PMID 23578822